Ortholog: long-chain-fatty-acid---CoA ligase
KEGG ortholog K15013
Symbol: ACSBG
EC: 6.2.1.3

[Reactions catalysed]
* ATP + Long-chain fatty acid + CoA <=> AMP + Diphosphate + Long-chain acyl-CoA (R00390)
* ATP + Hexadecanoic acid + CoA <=> AMP + Palmitoyl-CoA + Diphosphate (R01280)

[Pathways]
* Fatty acid biosynthesis (map00061)
* Fatty acid degradation (map00071)
* Metabolic pathways (map01100)
* Fatty acid metabolism (map01212)
* PPAR signaling pathway (map03320)
* Adipocytokine signaling pathway (map04920)

[Modules]
* beta-Oxidation, acyl-CoA synthesis (M00086)

[Functional classification]
* KEGG Orthology (KO) > Brite Hierarchies > Protein families: metabolism > Lipid biosynthesis proteins
* Enzymes > 6. Ligases > 6.2  Forming carbon-sulfur bonds > 6.2.1  Acid-thiol ligases > 6.2.1.3  long-chain-fatty-acid---CoA ligase
* Lipid biosynthesis proteins > Acyl-CoA ligase > Long/very long chain acyl-CoA ligase

[Genes in model organisms]
* Homo sapiens (human): ACSBG1, ACSBG2
* Mus musculus (house mouse): Acsbg2, Acsbg3, Acsbg1
* Drosophila melanogaster (fruit fly): hll, bgm
* Rattus norvegicus (rat): Acsbg1, Acsbg2, Acsbg3
* Danio rerio (zebrafish): acsbg1, acsbg2

[Cross-references]
* GO: 0004467

[References]
* Steinberg SJ et al. Very long-chain acyl-CoA synthetases. Human "bubblegum" represents a new family of proteins capable of activating very long-chain fatty acids. J Biol Chem 275:35162-9 (2000) doi:10.1074/jbc.M006403200
* Fraisl P et al. A novel mammalian bubblegum-related acyl-CoA synthetase restricted to testes and possibly involved in spermatogenesis. Arch Biochem Biophys 451:23-33 (2006) doi:10.1016/j.abb.2006.04.013
